Purine metabolism (salvage)

Organism: Babesia bovis T2Bo
Source: Library of Apicomplexan Metabolic Pathways (LAMP)

Enzymes:
- IMP dehydrogenase; EC Number: 1.1.1.205; Gene id: BBOV_IV006900
- Ribonucleotide di-P reductase; EC Number: 1.17.4.1; Gene id: BBOV_I004870
- Ribonucleotide di-P reductase; EC Number: 1.17.4.1; Gene id: BBOV_IV006460
- Ribonucleotide di-P reductase; EC Number: 1.17.4.1; Gene id: BBOV_IV010610
- GMP reductase; EC Number: 1.7.1.7; Gene id: BBOV_IV005560
- TRX reductase; EC Number: 1.8.1.9; Gene id: BBOV_I002190
- Purine nucleoside phosphorylase; EC Number: 2.4.2.1; Gene id: BBOV_III005140
- Purine nucleoside phosphorylase; EC Number: 2.4.2.1; Gene id: BBOV_III005150
- Adenosine kinase; EC Number: 2.7.1.20; Gene id: BBOV_IV003810
- Adenosine kinase; EC Number: 2.7.1.20; Gene id: BBOV_IV003860
- Adenylate kinase; EC Number: 2.7.4.3; Gene id: BBOV_II007510
- Adenylate kinase; EC Number: 2.7.4.3; Gene id: BBOV_IV008100
- Adenylate kinase; EC Number: 2.7.4.3; Gene id: BBOV_IV002930
- Nucleoside-diphosphate kinase; EC Number: 2.7.4.6; Gene id: BBOV_III005290
- Guanylate kinase; EC Number: 2.7.4.8; Gene id: BBOV_II006160
- 3',5'-cyclic-nucleotide phosphodiesterase; EC Number: 3.1.4.17; Gene id: BBOV_IV006510
- 3',5'-cyclic-nucleotide phosphodiesterase; EC Number: 3.1.4.17; Gene id: BBOV_IV010070
- Adenosine deaminase; EC Number: 3.5.4.4; Gene id: BBOV_I001470
- Inorganic diphosphatase; EC Number: 3.6.1.1; Gene id: BBOV_III010840
- Ecto-nucleoside triphosphate diphosphohydrolase; EC Number: 3.6.1.15; Gene id: BBOV_I001910
- Ecto-nucleoside triphosphate diphosphohydrolase; EC Number: 3.6.1.15; Gene id: BBOV_II004720
- Ecto-nucleoside triphosphate diphosphohydrolase; EC Number: 3.6.1.15; Gene id: BBOV_III000620
- Ecto-nucleoside triphosphate diphosphohydrolase; EC Number: 3.6.1.15; Gene id: BBOV_III000640
- Nucleoside-triphosphate pyrophosphatase; EC Number: 3.6.1.19; Gene id: BBOV_III001450
- Adenylosuccinate lyase; EC Number: 4.3.2.2; Gene id: BBOV_III000760
- Adenylate cyclase; EC Number: 4.6.1.1; Gene id: BBOV_IV007360
- Guanylate cyclase; EC Number: 4.6.1.2; Gene id: BBOV_I000770
- Adenylosuccinate synthase; EC Number: 6.3.4.4; Gene id: BBOV_II004950
- GMP synthase; EC Number: 6.3.5.2; Gene id: BBOV_IV009110

The purine nucleotides are not only required as components of nucleic acids, but also as cofactors of metabolic processes and as a source of energy (ATP). Apicomplexa cannot synthesise purine rings de novo and salvage them from host. The putative transporters involved in the uptake of purine bases and nucleosides from parasitophorous vacuole are present in apicomplexans including Toxoplasma gondii, Plasmodium falciparum and Cryptosporidium parvum.
Piroplasma species possess limited set of enzymes involved in the salvage and inter-conversions of purines. The main purine salvaged by Babesia species is adenosine and the activities of some of the enzymes catalysing inter-conversions to AMP and GMP are detected in very early studies of Babesia divergens [1]. Matias et al also demonstrated the capability of synthesising adenosine and hypoxanthine into AMP and GMP in Babesia bovis [2] although the enzyme hypoxanthine-xanthine-guanine phosphoribosyltransferase (HXGPRT) is absent in the genomes of these species. The enzymes required for the conversion of adenosine to AMP and IMP such as adenosine deaminase and adenosine kinase are present in B. bovis genome, but missing in the gene models of Theileria parva and Theileria annulata. The enzymes catalysing the conversion of IMP to GMP and AMP are present in all Piroplasma species.
The toxicities of adenosine or deoxyadenosine analogues were tested in vitro against B. bovis. The comparison of the toxicity results to mammalian cell lines showed that many compounds relatively non-toxic towards mammalian cells are toxic towards Babesia. This shows the significant variation between transport, metabolism and incorporation into nucleic acids between Babesia and mammals [3]. This may also suggest the dependence of Babesia on adenosine alone as a source of purine rings and the potential of it as a drug target.
Nucleoside catabolism

Sources and fates of metabolites:
- substrate Adenosine, from Host
- product dATP/dGTP, used in DNA replication
- substrate ATP/GTP, from Transcription, Many metabolic pathways
- substrate Glutamine, from Host
- product Glutamate, used in Glutamate metabolism
- substrate Aspartate, from Glutamate metabolism
- product Fumarate, used in Tricarboxylic acid (TCA) cycle
